Mitochondrial electron flow

Organism: Plasmodium falciparum 3D7
Source: Malaria Parasite Metabolic Pathways (MPMP)

Category: Physiology > Mitochondrial functions

Proteins in the map:
- bc1 complex: PF3D7_1025800 (respiratory chain complex 4 associated protein 2)
- b-c1 complex subunit 11: PF3D7_0722700 (respiratory chain complex 3 associated protein 1)
- COQ10: PF3D7_0807400 (coenzyme q-binding protein coq10 homolog, mitochondrial)
- COX26: PF3D7_1439600 (cytochrome c oxidase subunit ndufa4, putative, ndufa4)
- COX30: PF3D7_0915700
- Cytochrom C oxidase: PF3D7_1201800 (COX19 cytochrome c oxidase assembly protein, putative)
- cytochrome b-c1 complex subunit 2 (EC 3.4.24.64): PF3D7_0523100 (cytochrome b-c1 complex subunit 2, putative)
- cytochrome b-c1 complex subunit 9, putative (EC 1.10.2.2): PF3D7_0622600
- cytochrome b-c1 complex subunit Rieske, putative (EC 1.10.2.2): PF3D7_1439400
- Cytochrome c: PF3D7_1311700 (cytochrome c, putative); PF3D7_1404100 (cytochrome c, putative); PF3D7_1462700 (cytochrome c1, heme protein, mitochondrial, putative, CYTC1)
- cytochrome c oxidase: PF3D7_0825600 (cytochrome c oxidase assembly factor 5, putative); PF3D7_1003000 (guanylate cyclase organizer ugo, putative); PF3D7_1025600 (COX17 cytochrome c oxidase copper chaperone, putative); PF3D7_1422000 (COX14 cytochrome c oxidase assembly protein cox14, putative); PF3D7_1435000 (cytochrome c oxidase assembly protein cox15)
- Cytochrome c oxidase (EC 1.9.3.1): PF3D7_0927800 (COX5B cytochrome c oxidase subunit 5B, putative); PF3D7_1361700 (cytochrome c oxidase subunit 2a, putative); PF3D7_1430900 (cytochrome c oxidase subunit 2b, putative); PF3D7_1465000 (cytochrome c oxidase subunit 6a, putative, cox6a); PF3D7_1475300 (COX11 cytochrome c oxidase assembly protein putative); mal_mito_2 (COX 1 cytochrome c oxidase subunit I)
- cytochrome c oxidase (EC 1.9.3.1): PF3D7_0928000 (COX6b cytochrome c oxidase subunit 6B, putative)
- Dihydroorotate dehydrogenase (EC 1.3.5.2): PF3D7_0603300 (dihydroorotate dehydrogenase)
- espiratory chain complex 3 associated protein: PF3D7_0722700 (respiratory chain complex 3 associated protein 1)
- Flavoprotein subunit of succinate dehydrogenase SDHA (EC 1.3.5.1): PF3D7_1034400 (flavoprotein subunit of succinate dehydrogenase)
- Glutamate dehydrogenase (EC 1.4.1.4): PF3D7_1416500 (NADP-specific glutamate dehydrogenase); PF3D7_1430700 (NADP-specific glutamate dehydrogenase)
- Glycerol-3-phosphate dehydrogenase (FAD+) (EC 1.1.5.3): PF3D7_0306400 (FAD-dependent glycerol-3-phosphate dehydrogenase, putative)
- Glycerol-3-phosphate dehydrogenase (NAD+) (EC 1.1.1.8): PF3D7_1114800 (glycerol-3-phosphate dehydrogenase, putative); PF3D7_1216200 (glycerol-3-phosphate dehydrogenase [NAD+], putative)
- Iron-sulfur centres of succinate dehydrogenase SDHB (EC 1.3.99.1): PF3D7_1212800 (succinate dehydrogenase [ubiquinone] iron-sulfur subunit, mitochondrial)
- Malate:quinone oxidoreductase (EC 1.1.5.4): PF3D7_0616800 (malate:quinone oxidoreductase, putative)
- NADH dehydrogenase: PF3D7_0508500 (nd6 protein, putative)
- NADH dehydrogenase (EC 1.6.5.3): PF3D7_0915000 (type II NADH:ubiquinone oxidoreductase)
- respiratory chain complex 2: PF3D7_0808450 (respiratory chain complex 2 associated protein 1)
- respiratory chain complex 3 associated protein: PF3D7_0817800 (respiratory chain complex 3 associated protein 3)
- respiratory chain complex 4 associated protein: PF3D7_0608400 (respiratory chain complex 4 associated protein 4); PF3D7_1003100 (respiratory chain complex 4 associated protein 3, c4ap4); PF3D7_1025800 (respiratory chain complex 4 associated protein 2); PF3D7_1125600 (respiratory chain complex 4 associated protein 1); PF3D7_0809250 (respiratory chain complex 4 associated protein 5)
- respiratory chain complex ii subunit: PF3D7_0109850 (phosphatidate cytidylyltransferase, putative); PF3D7_0213200 (mitochondrial respiratory chain complex ii subunit, putative); PF3D7_1229700 (mitochondrial respiratory chain complex ii subunit, putative); PF3D7_1322800 (respiratory chain complex 2 associated protein 2, c2ap2); PF3D7_1346600 (respiratory chain complex 2 associated protein 4); PF3D7_1448900 (mitochondrial respiratory chain complex ii subunit, putative)
- SDH3/4 (EC 1.3.5.1): PF3D7_0611100 (succinate dehydrogenase subunit 3, putative); PF3D7_1010300 (succinate dehydrogenase subunit 4, putative)
- Ubiquinol cytochrome c oxidoreductase bc1 complex (EC 1.10.2.2): PF3D7_1012300 (cytochrome b-c1 complex subunit 7, putative); PF3D7_1426900 (cytochrome b-c1 complex subunit 6, putative)
- UbQ-cyt-c reductase complex assembly factor 1: PF3D7_0211300 (ubiquinol-cytochrome-c reductase complex assembly factor 1, putative)
